Organism: Mycobacterium bovis (strain ATCC BAA-935 / AF2122/97)

Member: Acyl carrier protein BQ2027_MB0103, gene BQ2027_MB0103, UniProt P64688
  Cofactors: pantetheine 4'-phosphate
  Function: Acyl-carrier protein (ACP) involved in the biosynthesis of a unique class of isonitrile lipopeptides (INLPs) that seem to play a role in metal acquisition. Is the dedicated ACP for the loading of activated acyl groups catalyzed by FadD10.
  Evidence for the pathway: by similarity

Pathway: fatty acid metabolism (lipid metabolism) in Mycobacterium bovis (strain ATCC BAA-935 / AF2122/97).
